Drug: Barmastine (USAN/INN)
KEGG drug D03056

[Properties]
  Formula: C27H29N7O2
  Exact mass: 483.2383
  Mol weight: 483.56

[Efficacy]
  Antihistaminic

[Targets]
  HRH1

[Pathways of the targets]
  Neuroactive ligand-receptor interaction (hsa04080)
  Inflammatory mediator regulation of TRP channels (hsa04750)

[Classification]
  Target-based classification of drugs > G Protein-coupled receptors > Rhodopsin family > Histamine > HRH1

[Cross-references]
  CAS: 99156-66-8
  PubChem: 17397211
  LigandBox: D03056
  NIKKAJI: J33.386G
